One subsystem of iACB23LX: Novel high-quality model of A. baumannii ATCC 17978 (BioModels MODEL2309120001), a genome-scale metabolic model of Acinetobacter baumannii ATCC 17978: 25 reactions and 25 genes.

reaction | equation | compartment | EC | gene rule | PMID
Arabinose-5-phosphate isomerase | D-Ribulose 5-phosphate <-> D-Arabinose 5-phosphate | cytosol | 5.3.1.13 | YP_001084266.1 | -
3-deoxy -D-manno-octulosonic -acid 8-phosphate synthase | D-Arabinose 5-phosphate + H2O + Phosphoenolpyruvate -> 3-Deoxy-D-manno-octulosonate 8-phosphate + Phosphate | cytosol | 2.5.1.55 | YP_001084928.2 | -
3-deoxy-manno-octulosonate-8-phosphatase | H2O + 3-Deoxy-D-manno-octulosonate 8-phosphate -> 3-Deoxy-D-manno-2-octulosonate + Phosphate | cytosol | 3.1.3.45 | YP_001084267.1 | -
3-deoxy-manno-octulosonate cytidylyltransferase | CTP + 3-Deoxy-D-manno-2-octulosonate -> CMP-3-deoxy-D-manno-octulosonate + Diphosphate | cytosol | 2.7.7.38 | YP_001084586.2 | -
N-acetylglucosamine kinase | N-Acetyl-D-glucosamine + ATP -> N-Acetyl-D-glucosamine 6-phosphate + ADP + H+ | cytosol | 2.7.1.59 | - | -
Glucosamine-1-phosphate N-acetyltransferase | Acetyl-CoA + D-Glucosamine 1-phosphate -> N-Acetyl-D-glucosamine 1-phosphate + CoA + H+ | cytosol | 2.3.1.157, 2.3.1.4 | YP_001083151.1 or YP_001086384.1 | -
UDP-N-acetylglucosamine diphosphorylase | N-Acetyl-D-glucosamine 1-phosphate + H+ + UTP -> Diphosphate + UDP-N-acetyl-D-glucosamine | cytosol | 2.7.7.23 | YP_001083151.1 or YP_001086384.1 | -
UDP-N-acetyl-D-glucosamine 2-epimerase (Hydrolysis) | H2O + UDP-N-acetyl-D-glucosamine <-> N-Acetyl-D-mannosamine + H+ + UDP | cytosol | 3.2.1.183, 5.1.3.14, 5.1.3.7 | YP_001085509.1 | -
UDP-N-acetylglucosamine 4-epimerase | UDP-N-acetyl-D-glucosamine <-> UDP-N-acetyl-D-galactosamine | cytosol | 5.1.3.2, 5.1.3.7 | YP_001083162.1 | -
UDP-N-acetylglucosamine 1-carboxyvinyltransferase | Phosphoenolpyruvate + UDP-N-acetyl-D-glucosamine -> Phosphate + UDP-N-acetyl-3-O-(1-carboxyvinyl)-D-glucosamine | cytosol | 2.5.1.7 | YP_001083731.2 | -
UDP-N-acetylenolpyruvoylglucosamine reductase | H+ + NADPH + UDP-N-acetyl-3-O-(1-carboxyvinyl)-D-glucosamine -> NADP+ + UDP-N-acetylmuramate | cytosol | 1.3.1.98 | YP_001085079.1 | -
UDP-N-acetylglucosamine 2-epimerase | UDP-N-acetyl-D-glucosamine <-> UDP-N-acetyl-D-mannosamine | cytosol | 5.1.3.14 | YP_001085905.1 | -
UDP-N-acetyl-D-glucosamine:NAD+ 6-oxidoreductase | UDP-N-acetyl-D-glucosamine + 2 NAD+ + H2O -> UDP-N-acetyl-2-amino-2-deoxy-D-glucuronate; + 2 NADH | cytosol | - | YP_001083149.1 | -
UDP-N-acetyl-2-amino-2-deoxy-alpha-D-glucuronate:NAD+ 3-oxidoreductase | UDP-N-acetyl-2-amino-2-deoxy-D-glucuronate; + NAD+ -> UDP-2-acetamido-2-deoxy-alpha-D-ribo-hex-3-uluronate; + H+ + NADH | cytosol | - | YP_001083150.1 | -
UDP-2-acetamido-3-amino-2,3-dideoxy-alpha-D-glucuronate:2-oxoglutarate aminotransferase | UDP-2-acetamido-2-deoxy-alpha-D-ribo-hex-3-uluronate; + L-Glutamate <-> UDP-2-acetamido-3-amino-2,3-dideoxy-alpha-D-glucuronate + 2-Oxoglutarate + H+ | cytosol | - | YP_001083152.1 | -
UTP-glucose-1-phosphate uridylyltransferase (irreversible) | D-Glucose 1-phosphate + H+ + UTP -> Diphosphate + UDPglucose | cytosol | 2.7.7.64, 2.7.7.9 | YP_001083159.1 | -
UDPglucose 4-epimerase | UDPglucose <-> UDPgalactose | cytosol | 5.1.3.2 | YP_001083162.1 or YP_001083747.1 or YP_001085016.1 | -
UDPglucose 6-dehydrogenase | H2O + 2 NAD+ + UDPglucose -> UDP-D-glucuronate + 3 H+ + 2 NADH | cytosol | 1.1.1.22 | YP_001083160.1 | -
Glutamine-fructose-6-phosphate transaminase | D-Fructose 6-phosphate + L-Glutamine -> D-Glucosamine 6-phosphate + L-Glutamate | cytosol | 2.6.1.16 | YP_001086386.1 | -
Phosphoglucosamine mutase | D-Glucosamine 1-phosphate <-> D-Glucosamine 6-phosphate | cytosol | 5.4.2.10 | YP_001086311.1 | -
Phosphomannomutase | D-Mannose 1-phosphate <-> D-Mannose 6-phosphate | cytosol | 5.4.2.8 | YP_001083163.1 or YP_001083921.1 | -
ATP:N-acetyl-D-glucosamine 1-phosphotransferase | N-Acetyl-D-glucosamine + ATP -> N-Acetyl-D-glucosamine 1-phosphate + ADP + H+ | cytosol | - | YP_001084577.1 | -
N-acetyl-D-muramate 6-phosphate phosphohydrolase | H2O + N-acetylmuramate 6-phosphate -> N-Acetylmuramate; + Phosphate | cytosol | - | YP_001083132.1 | -
ATP:N-acetyl-D-muramate 1-phosphotransferase | N-Acetylmuramate; + ATP -> N-Acetylmuramic acid alpha-1-phosphate; + ADP + H+ | cytosol | - | YP_001084577.1 | -
UTP:N-acetyl-alpha-D-muramate-1-phosphate uridylyltransferase | N-Acetylmuramic acid alpha-1-phosphate; + UTP + H+ -> UDP-N-acetylmuramate + Diphosphate | cytosol | - | YP_001084578.1 | -

Subsystem: Biosynthesis of nucleotide sugars